Itepekimab (USAN/INN)
KEGG drug D11999
Also called: Itepekimab (genetical recombination) (JAN)

Properties:
Formula: C6396H9882N1714O2024S46
Exact mass: 144557.0183
Mol weight: 144646.25
Type: Peptide Monoclonal antibody
Sequence: (Heavy chain) EVQLVESGGN LEQPGGSLRL SCTASGFTFS RSAMNWVRRA PGKGLEWVSG ISGSGGRTYY ADSVKGRFTI SRDNSKNTLY LQMNSLSAED TAAYYCAKDS YTTSWYGGMD VWGHGTTVTV SSASTKGPSV FPLAPCSRST SESTAALGCL VKDYFPEPVT VSWNSGALTS GVHTFPAVLQ SSGLYSLSSV VTVPSSSLGT KTYTCNVDHK PSNTKVDKRV ESKYGPPCPP CPAPEFLGGP SVFLFPPKPK DTLMISRTPE VTCVVVDVSQ EDPEVQFNWY VDGVEVHNAK TKPREEQFNS TYRVVSVLTV LHQDWLNGKE YKCKVSNKGL PSSIEKTISK AKGQPREPQV YTLPPSQEEM TKNQVSLTCL VKGFYPSDIA VEWESNGQPE NNYKTTPPVL DSDGSFFLYS RLTVDKSRWQ EGNVFSCSVM HEALHNHYTQ KSLSLSLGK (Light chain) DIQMTQSPSS VSASVGDRVT ITCRASQGIF SWLAWYQQKP GKAPKLLIYA ASSLQSGVPS RFSGSGSGTD FTLTISSLQP EDFAIYYCQQ ANSVPITFGQ GTRLEIKRTV AAPSVFIFPP SDEQLKSGTA SVVCLLNNFY PREAKVQWKV DNALQSGNSQ ESVTEQDSKD STYSLSSTLT LSKADYEKHK VYACEVTHQG LSSPVTKSFN RGEC (Disulfide bridge: H22-H96, H136-L214, H149-H205, H228-H'228, H231-H'231, H263-H323, H369-H427, H'22-H'96, H'136-L'214, H'149-H'205, H'263-H'323, H'369-H'427, L23-L88, L134-L194, L'23-L'88, L'134-L'194)

Efficacy:
Antiasthmatic, Anti-interleukin 33 antibody

Targets:
IL33

Pathways of the targets:
Cytokine-cytokine receptor interaction (hsa04060)
Necroptosis (hsa04217)

Class:
Immunological agent
DG02019  Interleukin inhibitor

Classification:
Drug groups > Immunological agent > DG02019  Interleukin inhibitor
Target-based classification of drugs > Signaling molecules and receptors > Cytokines > Interleukins > IL33

Comment:
Treatment of asthma and COPD

Cross-references:
CAS: 2226742-52-3
PubChem: 497620412
